JAK3 (Homo sapiens): relations recorded in Comparative Toxicogenomics Database
This database curates links between chemicals and genes. Its gene-to-gene pairs are inferred by rule, often only because both genes are linked to the same chemical, so the cited papers may not show a direct effect.

JAK3 changes the state of ELAVL1 [PMID 15592455, 17360941, 20068231, 20090780, 20190765, 21403953 and 9 more]; IL17A [PMID 26738536].
JAK3 has its expression controlled by NOG [PMID 27188386].
JAK3 has its state changed by OSM.
JAK3 is affected by (-)-epigallocatechin 3-gallate [PMID 22348037]; 5-aza-2'-deoxycytidine [PMID 24762999]; Arsenic [PMID 25304211]; Arsenic Trioxide [PMID 24762999]; BKM120 [PMID 36139627]; Copper [PMID 30911355]; N(alpha)-methyl-L-tryptophan [PMID 31054353]; PD 168393 [PMID 16778083]; PF-956980 [PMID 23968543]; Vanadium [PMID 19000753]; Zinc deficiency [PMID 19071009]; baricitinib [PMID 23968543]; benzo[a]pyrene [PMID 27901495]; benzo[e]pyrene [PMID 30157460]; cadmium dichloride [PMID 12160620]; caffeine [PMID 35688186]; ceritinib [PMID 35803438]; chelator [PMID 30911355]; curcumin [PMID 16932349, 26244872]; diethylstilbestrol [PMID 15289156, 15766595]; diuron [PMID 35967413]; dorsomorphin [PMID 27188386]; entinostat [PMID 27188386]; gold molecular entity [PMID 34973136]; menadione [PMID 24106086].
JAK3 is affected by methapyrilene [PMID 30157460]; methotrexate [PMID 17400583]; mono(2-ethyl-5-hydroxyhexyl) phthalate [PMID 37093692]; mono(2-ethyl-5-oxohexyl) phthalate [PMID 37093692]; mono(2-ethylhexyl) phthalate [PMID 37093692]; mono(5-carboxy-2-ethylpentyl) phthalate [PMID 37093692]; nickel atom [PMID 25583101]; niclosamide [PMID 36318118]; paracetamol [PMID 22230336, 26690555, 33387578]; phenylmercury acetate [PMID 26272509, 27188386]; ponatinib [PMID 19878872]; prostaglandin E2 [PMID 19812686]; silicon dioxide [PMID 25895662]; sotorasib [PMID 36139627]; tofacitinib [PMID 21155605, 21548952, 21844139, 21937456, 22348037, 23689514 and 7 more]; trametinib [PMID 36139627]; triclosan [PMID 30510588, 34523531]; tyrphostin AG 1478 [PMID 16932349]; valproic acid [PMID 26272509, 27188386]; zoledronic acid [PMID 20977926].